MNXR119421: scutellarein 7-methylester 6-O-methyltransferase

Reaction: S-adenosyl-L-homocysteine (MNXM1102167) + H(+) (MNXM1) + cirsimaritin (MNXM39145) = S-adenosyl-L-methionine (MNXM1363767) + scutellarein 7-methyl ether (MNXM82481)
Mass and charge balanced.
Compounds:
- S-adenosyl-L-homocysteine (MNXM1102167; chebi:57856), C14H20N6O5S, charge 0, SMILES NC1=NC=NC2=C1N=CN2[C@@H]1O[C@H](CSCC[C@H]([NH3+])C(=O)[O-])[C@@H](O)[C@H]1O
- H(+) (MNXM1; mnx:PROTON), H, charge 1, SMILES [H+]
- cirsimaritin (MNXM39145; chebi:81337), C17H14O6, charge 0, SMILES COC1=C(OC)C(O)=C2C(=O)C=C(C3=CC=C(O)C=C3)OC2=C1
- S-adenosyl-L-methionine (MNXM1363767; chebi:59789), C15H23N6O5S, charge 1, SMILES C[S+](CC[C@H]([NH3+])C(=O)[O-])C[C@H]1O[C@@H](N2C=NC3=C2N=CN=C3N)[C@H](O)[C@@H]1O
- scutellarein 7-methyl ether (MNXM82481; chebi:192701), C16H12O6, charge 0, SMILES COC1=CC2=C(C(=O)C=C(C3=CC=C(O)C=C3)O2)C(O)=C1O
EC numbers: 2.1.1

The same reaction in each source database:
- MetaCyc RXN-15528 (scutellarein 7-methylester 6-O-methyltransferase): S-adenosyl-L-methionine + scutellarein 7-methyl ether => cirsimaritin + S-adenosyl-L-homocysteine + H+
- Rhea 73243: scutellarein 7-methyl ether + S-adenosyl-L-methionine = cirsimaritin + S-adenosyl-L-homocysteine + H(+)
- ModelSEED rxn46800 (scutellarein 7-methylester 6-O-methyltransferase): S-Adenosyl-L-methionine + 5,6-dihydroxy-2-(4-hydroxyphenyl)-7-methoxy-4H-1-benzopyran-4-one = S-Adenosyl-homocysteine + H+ + Scrophulein
